SLC25A13 (Homo sapiens): relations recorded in Comparative Toxicogenomics Database
This database curates links between chemicals and genes. Its gene-to-gene pairs are inferred by rule, often only because both genes are linked to the same chemical, so the cited papers may not show a direct effect.

SLC25A13 is affected by (-)-epigallocatechin 3-gallate [PMID 22079256]; N-methyl-4-phenylpyridinium [PMID 24675778]; Resveratrol [PMID 23557933]; acrolein [PMID 32699268]; aflatoxin B1 [PMID 19770486, 20106945, 27153756]; alpha-pinene [PMID 32699268]; aristolochic acid A [PMID 33212167]; arsenite(3-) [PMID 22959463]; atrazine [PMID 22378314]; benzo[a]pyrene [PMID 19770486, 20064835, 20106945, 21632981, 22316170, 32234424 and 1 more]; benzo[a]pyrene diol epoxide I [PMID 19150397, 20018196, 20382639]; bisphenol A [PMID 37567409]; cadmium dichloride [PMID 26472689]; cannabidiol [PMID 34122009]; cisplatin [PMID 19561079, 21858171]; clozapine [PMID 34122009]; cobalt dichloride [PMID 19320972, 24386269]; hydralazine [PMID 17183730]; ivermectin [PMID 32959892]; ozone [PMID 32699268]; paracetamol [PMID 18544908, 21420995, 25704631, 33387578]; perfluorohexanesulfonic acid [PMID 25812627]; perfluorononanoic acid [PMID 25812627]; perfluorooctane-1-sulfonic acid [PMID 25812627]; perfluorooctanoic acid [PMID 25812627].
SLC25A13 is affected by piroxicam [PMID 21858171]; potassium chromate [PMID 22079256]; sodium arsenite [PMID 33939924]; testosterone [PMID 33359661]; thapsigargin [PMID 22378314]; torcetrapib [PMID 23228038]; tunicamycin [PMID 22378314]; urethane [PMID 28818685]; valproic acid [PMID 17183730, 23179753, 25979313, 29154799]; volatile organic compound [PMID 32699268].
SLC25A13 is in a complex with CAPRIN1.